Agr2 (MGI:MGI:1344405)
GO-CAM causal activity model. Organism: Mus musculus.

Annotated activities:
- Agr2 acts causally upstream of or within mucus secretion (occurs in cellular_component; occurs in intestine; input Muc2) [mutant phenotype: PMID 19359471]
- Agr2 acts causally upstream of or within endoplasmic reticulum unfolded protein response [sequence orthology: PMID 31040128]
- Agr2 acts causally upstream of or within inflammatory response [mutant phenotype: PMID 31040128]
- Agr2 acts causally upstream of or within cell chemotaxis (occurs in cellular_component; occurs in monocyte) [sequence orthology: PMID 31040128]
- Agr2 acts causally upstream of or within lung goblet cell differentiation [direct assay: PMID 22675208]
- Agr2 has protein binding; input Tmed2 [physical interaction: PMID 31040128]
- Agr2 has protein homodimerization activity; causally upstream of or within protein folding in endoplasmic reticulum [sequence orthology: PMID 31040128]
Other statements:
- Agr2 (located in endoplasmic reticulum) [direct assay: PMID 19359471]
- Agr2 (located in mitochondrion) [high throughput direct assay: PMID 18614015]